MNXR118524: L-iditol 2-dehydrogenase

Reaction: NADH + H(+) + aldehydo-L-arabinose = L-arabinitol + NAD(+)
Mass and charge balanced.
EC numbers: 1.1.1.14 (L-iditol 2-dehydrogenase); 1.1.1.21 (aldose reductase)

The same reaction in each source database:
- MetaCyc RXN-14102: L-arabinitol + NAD+ <=> L-arabinose + NADH + H+
- SABIO-RK 1857: NAD+ + L-Arabitol = NADH + H+ + L-Arabinose
